Complex: PTH-PTH2R complex
Species: Homo sapiens
Database: CORUM
Description: The human PTH-2 receptor (PTH2R), a recently discovered G protein-coupled receptor (GPCR), is activated by parathyroid hormone (PTH), leading to increased levels of intracellular second messengers (cAMP and cytosolic Ca 2+). Unlike PTH1R, which binds and responds equipotently to both PTH and parathyroid hormone-related protein (PTHrP), only PTH activates PTH2R with high affinity and efficacy. These two receptors also differ in their tissue distribution. While the PTH1R is abundantly expressed in bone and kidney, where it plays an essential role in calcium metabolism and homeostasis, the PTH2R is predominantly expressed in arterial and cardiac endothelium, lung, pancreas, testis, and brain (PMID: 10465299).
Functions: G protein-coupled receptor signaling pathway; calcium-mediated signaling; cAMP-mediated signaling
Drugs: The human PTH-2 receptor (PTH2R), a recently discovered G protein-coupled receptor (GPCR), is activated by parathyroid hormone (PTH) (PMID: 10465299).
Cell line: HEK-293/BP-16 cells
Purification: protein cross-linking with a bifunctional reagent
Reference: PMID 10465299

Subunits (2):
- PTH (parathyroid hormone): Parathyroid hormone
- PTH2R (parathyroid hormone 2 receptor): Parathyroid hormone 2 receptor
